hsa-miR-512-3p
Homo sapiens, miRTarBase

Content: experimentally tested microRNA to target interactions; genes are those of the organism named

Repressed targets with strong evidence (3):
- MAP2K4 (mitogen-activated protein kinase kinase 4): Luciferase reporter assay, Western blotting, Immunohistochemistry (IHC), qRT-PCR; PMID 32850377
- PTGS1 (prostaglandin-endoperoxide synthase 1): Luciferase reporter assay, qRT-PCR, Western blotting (site CTGAGTCGGAcgcactccacacagt); PMID 32678165
- MAP3K2 (mitogen-activated protein kinase kinase kinase 2): Luciferase reporter assay, Western blotting, Immunohistochemistry (IHC), qRT-PCR; PMID 32850377

Weak evidence from HITS-CLIP, PMID 19536157 (10):
CERS4, GOLGA2, CDIPT, ZBED1, FAHD1, ZNF182, ADAM17, ABHD15, PPM1F, MAPKAPK5

Weak evidence from HITS-CLIP, PMID 21572407 (1):
PCNX2

Weak evidence from HITS-CLIP, PMID 22927820 (6):
MTMR9 CCDC30 HAS2 STAC2 SLC35F6 LIAS

Weak evidence from HITS-CLIP, PMID 23313552 (119):
ADO NFATC2IP EIF2B2 MAN2B2 RNF115 CAPZA2 SPRING1 GPR137B CD28 NUGGC ZNF426 BCAS4 CEP104 GTF2IRD2B TLR7 CCS ZNF7 DNAJB4 DCTN5 SLC25A33 F2RL1 SUGP1 CPT1A GEMIN8 ACOT9
MYPN ESR2 BKGD LDHD GPRIN3 CFAP68 MSRB2 WWC1 C1orf50 DRAXIN UBE2V2 LINC00598 MYLK3 ORAI2 ZNF446 RTN2 ABHD18 ZMAT3 SERINC1 TNIP3 MYO1F SLC6A4 FAAP24 DNAJB13 KCND3
HOOK3 ASB16 PDE4C METTL8 LGSN RNF19B ZNF347 PIGO FKBP14 SF3B3 SGTB BHMT2 RBM41 GNB5 ZBTB25 NUDT3 DDI2 VPS53 STX4 SLC35F5 CXorf38 GTF2IRD2 ZYG11A PARD3 MANEAL
H2BC11 CCDC198 GK5 LRRD1 PDHB ZNF578 IFIT3 TMEM127 KCNK6 TRIOBP APEX2 TSPAN6 C14orf119 DNAL1 PTGIS PRXL2A SYNPO2L TRAF3IP2 LY6G5B ABCG8 ZNF665 OCIAD1 QRFPR SANBR SLC7A11
CCDC125 XTBD1 ANKS4B CCL5 MTRFR USP15 ATP1B3 IRAK4 GDF5-AS1 HS3ST1 UBOX5 ISCA2 THEM4 TIMM10 LRIF1 GTF2H3 TENT4B FOXRED2 RABGAP1L

Weak evidence from HITS-CLIP, PMID 23706177 (8):
- GJD3 (gap junction protein delta 3)
- RMND1 (required for meiotic nuclear division 1 homolog)
- UBL3 (ubiquitin like 3)
- N4BP2L2 (NEDD4 binding protein 2 like 2)
- RAB42 (RAB42, member RAS oncogene family)
- ABI2 (abl interactor 2)
- ZNF785 (zinc finger protein 785)
- WDR73 (WD repeat domain 73)

Weak evidence from HITS-CLIP, PMID 23824327 (23):
SPIB PNRC1 MFSD2A WDR53 FOXP1 FBXL2 HIP1 CHCHD5 SPCS1 POLR3F SRCAP CBX5 GATAD1 SEC23B ICA1L LSM3 POLM CYB5A APOH RABAC1 ELOC CCDC142 RPL14

Weak evidence from HITS-CLIP, PMID 24906430 (1):
MYH9

Weak evidence from HITS-CLIP, PMID 27418678 (9):
C17orf75, DCPH1, DNAAF10, LRRC58, MPPE1, MRPS10, OLAH, SP2, ZNF786

Weak evidence from PAR-CLIP, PMID 20371350 (8):
AGMAT, C18orf32, CCDC6, CEBPG, KCNB1, LRP12, PRC1, RPL17-C18orf32

Weak evidence from PAR-CLIP, PMID 21572407 (14):
- RNF157 (ring finger protein 157)
- SAMD8 (sterile alpha motif domain containing 8)
- HSPA4L (heat shock protein family A (Hsp70) member 4 like)
- LIN52 (lin-52 DREAM MuvB core complex component)
- DIS3L (DIS3 like exosome 3'-5' exoribonuclease)
- TNKS2 (tankyrase 2)
- TMEM101 (transmembrane protein 101)
- DNAJB14 (DnaJ heat shock protein family (Hsp40) member B14)
- MASTL (microtubule associated serine/threonine kinase like)
- TPD52 (tumor protein D52)
- SNAP47 (synaptosome associated protein 47)
- FAM89A (family with sequence similarity 89 member A)
- NDRG1 (N-myc downstream regulated 1)
- RHOC (ras homolog family member C)

Weak evidence from PAR-CLIP, PMID 22012620 (15):
MALT1 CAPRIN2 ESRP2 FHDC1 DIAPH2 KCNJ8 NUP58 TIPE1 SLC8A1 KCTD10 CDC50A SOCS3 TXK GALNT3 TNFRSF10B

Weak evidence from PAR-CLIP, PMID 22100165 (8):
CADM2, TSPAN14, GLCE, THSD4, EMC1, ABLIM1, OSBPL8, RAP1A

Weak evidence from PAR-CLIP, PMID 22291592 (1):
FEM1C

Weak evidence from PAR-CLIP, PMID 23446348 (65):
DCTN6, ZNF12, WSB1, NEK8, NR2F6, CYCS, MFN1, FANCA, BMP8B, MFAP2, C1orf220, MED16, CREB1, PLA2G12A, CRISPLD2, KCNMB1, PFKP, RESF1, POLR3A, PRIM1, EFCAB11, HSPE1-MOB4, CNKSR3, ZNF682, SERF2,
CMPK1, CAVIN1, NFIB, MOB4, AGO3, KIF6, FXYD5, DNAJC10, CEP72, MIXL1, CRCP, ZNF491, CASP16P, GIGYF1, TAOK1, HMGB1, F2RL3, UBXN2A, STX17, TMEM134, FOXK1, DAZAP2, COX19, HYPK, GPR155,
SOCS5, CALCOCO2, YIPF4, SLC28A1, C9orf40, GRK7, KCNA7, LNPEP, FEM1B, MED18, ZNF514, BCL2L2, TNRC6B, GABPB1, ARL5B

Weak evidence from PAR-CLIP, PMID 23592263 (7):
BSCL2, EFNA1, FHIP2A, IL6ST, PPP1R15B, RAB40C, WIPF2

Weak evidence from PAR-CLIP, PMID 24398324 (2):
- PTPN4 (protein tyrosine phosphatase non-receptor type 4)
- TXNIP (thioredoxin interacting protein)

Weak evidence from PAR-CLIP, PMID 26701625 (7):
SBF1, MLLT1, CTDP1, MED17, RNF4, PLEKHM1, SYNJ2BP

Weak evidence from PAR-CLIP, PMID 27292025 (5):
- DPP9 (dipeptidyl peptidase 9)
- ISY1 (ISY1 spliceosome associated protein)
- SLC12A6 (solute carrier family 12 member 6)
- STRIP2 (striatin interacting protein 2)
- TRIM65 (tripartite motif containing 65)
